Pathway figure: Metabolic oxidation regulates embryonic stem cell differentiation
Paper: Metabolic oxidation regulates embryonic stem cell differentiation. Oscar Yanes, et al. Nat Chem Biol. 2010 Jun;6(6):411-417. PMC2873061
Possible Homo sapiens genes, matched automatically to the figure's text: COX6A1, COX6B2, COX4I1, COX7B2, COX17, COX11, COX6B1, GPR162, COX4I2, COX6A2, COX8C, COX7B, COX10, COX15, COX7A2, COX8A, COX7A1, COX5B, COX5A, PTK2B, LOX

Caption: (a) The eicosanoid signaling pathway is mediated by the enzymes phospholipase A2 (PLA2), cyclooxygenase (COX), and lipooxygenase (LOX). PLA2 hydrolyzes phospholipids from the cellular membrane releasing AA, EPA or DHA, and lysophospholipids . In the presence of O2, COX and LOX oxidize C=C from AA, EPA, and DHA thereby producing important biological eicosanoid mediators that regulate the inflammatory response, such as thromboxanes, prostaglandins, and prostacyclins, producing reactive oxygen species (ROS) in the process . (b) Inhibition of PLA2, COX, LOX, and desaturase delays the loss of pluripotency at day 4, as indicated by the higher expression of pluripotent markers Oct4 (green) and Nanog (red) relative to the DMSO control (green and red lines as references). Sample labeled mESC corresponds to the levels of expression of Oct4 and Nanog at day 0 (taken for normalization). *indicates a p-value < 0.05. ** indicates a p-value < 0.001. (c) Fatty acid 5Δ and 6Δ desaturase inhibition by curcumin and sesamin, and COX inhibition by SC236 and SC560, significantly delay differentiation and neuron maturation. ESC cultures were treated with either curcumin, sesamin, COX inhibitors, or a DMSO control at various concentrations from days 1–10 of differentiation. Neuronal differentiation was evaluated with βIII-tubulin positive or Map2ab/βIII-tubulin double positive neuron counts at day 10 of differentiation. Four cell culture replicates were analyzed for each inhibitor concentration. Data points and error bars represent mean values and s.d.
